Lep (MGI:MGI:104663)
Organism: Mus musculus
Type: Gene Ontology causal activity model

Annotated activities:
- Lep has growth factor activity [direct assay: PMID 9057630]
- Lep acts causally upstream of or within regulation of lipid biosynthetic process [genetic interaction: PMID 28069950]
- Lep acts causally upstream of or within regulation of gluconeogenesis [mutant phenotype: PMID 16513828]
- Lep acts causally upstream of or within regulation of intestinal cholesterol absorption [direct assay: PMID 12114517]
- Lep acts causally upstream of or within adipose tissue development (results in development of abdominal fat pad) [genetic interaction: PMID 10742101]
- Lep acts causally upstream of or within lipid metabolic process [mutant phenotype: PMID 12815040]
- Lep acts causally upstream of or within regulation of insulin secretion [mutant phenotype: PMID 16513828]
- Lep acts causally upstream of or within aorta development [mutant phenotype: PMID 23413430]
- Lep acts causally upstream of or within elastin metabolic process [mutant phenotype: PMID 23413430]
- Lep acts causally upstream of or within regulation of catalytic activity [mutant phenotype: PMID 23413430]
- Lep acts causally upstream of or within regulation of metabolic process [mutant phenotype: PMID 12925742]
- Lep acts causally upstream of or within glucose homeostasis [genetic interaction: PMID 22958918]
- Lep acts causally upstream of or within regulation of steroid biosynthetic process [mutant phenotype: PMID 16513828]
- Lep acts causally upstream of or within bile acid metabolic process [direct assay: PMID 12114517]
- Lep acts causally upstream of or within response to dietary excess [genetic interaction: PMID 12177191]
- Lep acts causally upstream of or within regulation of fat cell differentiation [genetic interaction: PMID 22927639]
- Lep acts causally upstream of or within central nervous system neuron development (results in development of spinal cord) [mutant phenotype: PMID 10592285]
- Lep acts causally upstream of or within response to insulin [mutant phenotype: PMID 16141392]
- Lep acts causally upstream of or within regulation of protein localization to nucleus (primary input A1cf) [mutant phenotype: PMID 20541607]
- Lep acts causally upstream of or within positive regulation of myeloid cell differentiation [direct assay: PMID 9057630]
- Lep acts causally upstream of or within eating behavior [genetic interaction: PMID 10802666]
- Lep acts causally upstream of or within hormone metabolic process [mutant phenotype: PMID 16513828]
- Lep acts causally upstream of or within glucose metabolic process [mutant phenotype: PMID 12540600]
- Lep acts causally upstream of or within insulin secretion [genetic interaction: PMID 16141392]
- Lep acts causally upstream of or within determination of adult lifespan [genetic interaction: PMID 28069950]
- Lep acts causally upstream of or within fatty acid beta-oxidation [genetic interaction: PMID 22958918]
- Lep acts causally upstream of or within cholesterol metabolic process [genetic interaction: PMID 15995171]
Other statements:
- Lep (located in extracellular region (part of plasma)) [direct assay: PMID 20952387]
- Lep (located in extracellular region (part of serum)) [direct assay: PMID 17693256]
- Lep (located in extracellular region) [direct assay: PMID 12540600]